Organism: Pseudomonas aeruginosa PAO1
Location: Cytoplasmic
General function: one-carbon metabolic process
Specific function: adenosylhomocysteinase activity

Protein: S-adenosyl-L-homocysteine hydrolase adenosylhomocysteinase (adohcyase) (sahH, PA0432); also called ahcY